microfibrillar-associated protein 3
KEGG ortholog K25407
Symbol: MFAP3

[Functional classification]
  KEGG Orthology (KO) > Not Included in Pathway or Brite > Unclassified: signaling and cellular processes > Signaling proteins

[Genes in model organisms]
  Homo sapiens (human): MFAP3
  Mus musculus (house mouse): Mfap3
  Rattus norvegicus (rat): Mfap3

[References]
  Abrams WR et al. Molecular cloning of the microfibrillar protein MFAP3 and assignment of the gene to human chromosome 5q32-q33.2. Genomics 26:47-54 (1995) PMID:7782085
